Possible Homo sapiens genes, matched automatically to the figure's text: NETO2, PIK3CA, PIK3CG, PIK3R3, PIK3R4, PIK3CB, PIK3CD, PIK3R5, PIK3R6, MAPK3, MAPK1

Caption: Schematic diagram summarizing the NETO2-induced ERK/PI3K pathway.
Paper: NETO2 promotes esophageal cancer progression by inducing proliferation and metastasis via PI3K/AKT and ERK pathway. Jia-cheng Xu, et al. Int J Biol Sci. 2021;17(1):259-270. PMC7757043, Figure 7
Pathway figure: Schematic diagram summarizing the NETO2-induced ERK/PI3K pathway
